Reaction: L glycinylglutamine (MNXM1093067) + H2O (WATER) = glycine (MNXM29) + L-glutamine (MNXM37)
Not balanced or not checked.
Compounds:
- L glycinylglutamine (MNXM1093067; biggM:glygln)
- H2O (WATER; mnx:WATER), H2O, charge 0, SMILES [H]O[H]
- glycine (MNXM29; chebi:57305), C2H5NO2, charge 0, SMILES [NH3+]CC(=O)[O-]
- L-glutamine (MNXM37; chebi:58359), C5H10N2O3, charge 0, SMILES NC(=O)CC[C@H]([NH3+])C(=O)[O-]

The same reaction in each source database:
- BiGG: L-Glutamine + Glycine = H2O H2O + L glycinylglutamine

Names: Aminopeptidase Gly Gln

Source identifiers: BiGG AMPTASEGGLN
MetaNetX MNXR154664
